# Phospholipid scramblases
Organism: Homo sapiens
Source: HGNC, mainclass

Members (5):
- PLSCR1, PLSCR2, PLSCR3, PLSCR4, PLSCR5